Caption: Summary picture. In Parkinson’s disease, cell-free mitochondrial DNA (cf-mtDNA) is released by cell death pathways as a result of oxidative stress, mitochondrial membrane depolarization and impaired mitophagy. Downregulation of key mitochondrial quality-control proteins (PINK1, PARKIN, LRRK2) further contributes to mitochondrial damage and promotes mtDNA release, which activates neuroinflammatory signaling (see text and Figure 4). mtDNA may be liberated either as cf-mtDNA or within endosomal structures. In the serum or plasma of PD patients, cf-mtDNA levels are elevated compared to cf-nDNA and healthy controls, whereas total cf-mtDNA in cerebrospinal fluid (CSF) is significantly reduced in PD patients relative to controls. This discrepancy may reflect differences in the sources and mechanisms of mtDNA release. Created in BioRender. Ambrosius, F. (2025). https://biorender.com/3uf7kvw (accessed on 23 November 2025)
Paper: Cell-Free DNA and Mitochondria in Parkinson’s Disease. Małgorzata Wojtkowska, et al. Int J Mol Sci. 2025 Dec;26(23). PMC12692639, F5
Pathway figure: Summary picture
